Target: LGR6
Class: G protein-coupled receptor
Family: LGR4, LGR5, LGR6
Genes: human LGR6; mouse Lgr6; rat Lgr6

Ligands:
Endogenous: R-spondin-1 [RSPO1] (agonist, full agonist, non-selective; human; PMID 21727895, 21693646)
Endogenous: R-spondin-2 [RSPO2] (agonist, full agonist, non-selective; human; PMID 21727895, 21693646)
Endogenous: R-spondin-3 [RSPO3] (agonist, non-selective; human; PMID 21727895, 21693646)
Endogenous: R-spondin-4 [RSPO4] (agonist, full agonist, non-selective; human; PMID 21727895, 21693646)
R-spondin-1 [Rspo1] (agonist, full agonist; pIC50 8.5; human; PMID 22615920)
R-spondin-2 [Rspo2] (agonist, full agonist; pIC50 9.3; human; PMID 22615920)
R-spondin-3 [Rspo3] (agonist, full agonist; pIC50 8.8; human; PMID 22615920)
R-spondin-4 [Rspo4] (agonist, full agonist; pIC50 8.2; human; PMID 22615920)